MNXR166664: reaction in the MetaNetX namespace

Reaction: reduced [NADPH--hemoprotein reductase] + N-hydroxy-L-valine + O2 = oxidized [NADPH--hemoprotein reductase] + N,N-dihydroxy-L-valine + H2O
Not balanced or not checked.
Compounds:
- reduced [NADPH--hemoprotein reductase] (MNXM1090405; rheaG:11964)
- N-hydroxy-L-valine (MNXM3069; chebi:61140), C5H10NO3, charge -1, SMILES CC(C)[C@H](NO)C(=O)[O-]
- O2 (MNXM735438; chebi:15379), O2, charge 0, SMILES O=O
- oxidized [NADPH--hemoprotein reductase] (MNXM1090406; rheaG:11965)
- N,N-dihydroxy-L-valine (MNXM3057; chebi:61142), C5H10NO4, charge -1, SMILES CC(C)[C@@H](C(=O)[O-])N(O)O
- H2O (WATER; mnx:WATER), H2O, charge 0, SMILES [H]O[H]

The same reaction in each source database:
- Rhea 30495: N-hydroxy-L-valine + reduced [NADPH--hemoprotein reductase] + O2 = N,N-dihydroxy-L-valine + oxidized [NADPH--hemoprotein reductase] + H2O + H(+)
